Nucleotide sugars metabolism in an organism that the file does not name
Subsystem of OptFlux repository model iVW583, a genome-scale metabolic model of an organism that the file does not name. It holds 7 reactions and 6 genes.

reaction | equation | compartment | EC | gene rule | PMID
202: dTDP-4-dehydrorhamnose reductase | GDPDDMAN + NADPH -> GDPDMAN + NADP | cytoplasm | 1.1.1.133 | Contig1491.orf3 | -
203: glucose-1-phosphate thymidylyltransferase | DTTP + G1P -> DTDPG + PPI | cytoplasm | 2.7.7.24 | Contig1754.orf2 | -
205: dTDP-glucose 4,6-dehydratase | DTDPG -> DTDPDDGLC | cytoplasm | 4.2.1.46 | Contig1491.orf2 | -
206: dTDP-4-dehydrorhamnose 3,5-epimerase | DTDPDDGLC -> DTDPDDMAN | cytoplasm | 5.1.3.13 | Contig1935.orf2 | -
201: dTDP-4-dehydrorhamnose reductase | DTDPDDMAN + NADPH -> DTDPDMAN + NADP | cytoplasm | 1.1.1.133 | Contig1491.orf3 | -
207: dTDP-4-dehydrorhamnose 3,5-epimerase | DTDPDDGLC -> DTDPDDMAN | cytoplasm | 5.1.3.13 | Contig2111.orf13 | -
204: glucose-1-phosphate thymidylyltransferase | DTTP + G1P -> DTDPG + PPI | cytoplasm | 2.7.7.24 | Contig2111.orf4 | -